Serpina3c (MGI:MGI:102848)
GO-CAM causal activity model. Organism: Mus musculus.

Annotated activities:
- Serpina3c acts causally upstream of or within response to peptide hormone [PMID 15795238]
- Serpina3c acts causally upstream of or within response to cytokine (occurs in bone marrow) [PMID 15795238]